Reaction: L-1-PHOSPHATIDYL-ETHANOLAMINE + H2O = 2-LYSOPHOSPHATIDYLETHANOLAMINES + Fatty-Acids
Not balanced or not checked.
Compounds:
- L-1-PHOSPHATIDYL-ETHANOLAMINE (MNXM1108119; seedM:cpd27339), C7H12NO8P*2, charge 0, SMILES [*]C(=O)OC[C@H](COP(=O)([O-])OCC[NH3+])OC([*])=O
- H2O (WATER; mnx:WATER), H2O, charge 0, SMILES [H]O[H]
- 2-LYSOPHOSPHATIDYLETHANOLAMINES (MNXM728377; seedM:cpd21878), C6H13NO7P*, charge 0, SMILES [*]C(=O)OC[C@@H](O)COP(=O)([O-])OCC[NH3+]
- Fatty-Acids (MNXM728578; seedM:cpd27058), CHO2*, charge 0, SMILES [*]C(=O)O[H]

The same reaction in each source database:
- ModelSEED: H2O + L-1-PHOSPHATIDYL-ETHANOLAMINE = H+ + 2-LYSOPHOSPHATIDYLETHANOLAMINES + Fatty-Acids

Names: RXN0-6725.c; RXN0-6725.e; RXN0-6725.p; RXN0-6725.d; phospholipase A2
EC numbers: 3.1.1.4 (phospholipase A2)
Source identifiers: ModelSEED rxn26450, ModelSEED rxn26451, ModelSEED rxn26452, ModelSEED rxn37817
MetaNetX MNXR177753
